Organism: Aeromonas salmonicida (strain A449)

Sub-pathway: L-methionine from L-homocysteine (MetE route)
Step 1 of 1: 5-methyltetrahydropteroyltriglutamate--homocysteine methyltransferase, gene metE (ASA_2338), UniProt A4SNB5, EC 2.1.1.14
  5-methyltetrahydropteroyltri-L-glutamate + L-homocysteine = tetrahydropteroyltri-L-glutamate + L-methionine [RHEA:21196]
  Cofactors: Zn(2+)
  Evidence for the pathway: by sequence model

Sub-pathway: O-succinyl-L-homoserine from L-homoserine
Step 1 of 1: Homoserine O-succinyltransferase, gene metAS (ASA_3695), UniProt A4SRY4, EC 2.3.1.46
  L-homoserine + succinyl-CoA = O-succinyl-L-homoserine + CoA [RHEA:22008]
  Location: Cytoplasm
  Function: Transfers a succinyl group from succinyl-CoA to L-homoserine, forming succinyl-L-homoserine.
  Evidence for the pathway: by sequence model

Pathway: L-methionine biosynthesis via de novo pathway (amino-acid biosynthesis) in Aeromonas salmonicida (strain A449).
